iECO26_1355: Cysteine Metabolism
Organism: Escherichia coli O26:H11 str. 11368
14 reactions and 25 genes.

- Cys Gly + H2O -> L-Cysteine + Glycine in the cytosol. Alanyl aminopeptidase (cys-gly) (EC 3.4.11.2, 3.4.13.18, 3.4.11.23, 3.4.11.1, 3.4.13.-), encoded by pepD [ECO26_0293] or pepN [ECO26_1059] or pepA [ECO26_5430] or pepB [ECO26_3570]. Rhea 28786, 28785; KEGG R00899; MetaNetX MNXR95828.
- L-Cysteine + H2O -> Hydrogen sulfide + Ammonium + Pyruvate in the cytosol. Cysteine Desulfhydrase (EC 4.4.1.28, 4.4.1.8, 4.4.1.1), encoded by tnaA [ECO26_4874] or metC [ECO26_4113]. Rhea 24932, 24931; KEGG R00782; MetaNetX MNXR96994.
- O-Acetyl-L-serine + Hydrogen sulfide -> Acetate + L-Cysteine + H+ in the cytosol. Cysteine synthase (EC 2.5.1.47, 2.5.1.65), encoded by cysK [ECO26_3467] or cysM [ECO26_3473]. Rhea 14829, 14831; KEGG R00897; MetaNetX MNXR97007.
- D-Cysteine + H2O -> Hydrogen sulfide + Ammonium + Pyruvate in the cytosol. D-cysteine desulfhydrase (EC 4.4.1.15), encoded by dcyD [ECO26_2811]. Rhea 11269, 11270; KEGG R01874; MetaNetX MNXR96992.
- 3-Sulfino-L-alanine + 2 H+ -> L-Alanine + Sulfur dioxide in the cytosol. L-cysteine sulfinic acid desulfurase (EC 4.1.1.12, 4.4.1.1), encoded by csdA [ECO26_3880]. KEGG R00863; MetaNetX MNXR97008.
- Hydrogen cyanide + Mercaptopyruvate -> H+ + Pyruvate + Thiocyanate in the cytosol. 3-mercaptopyruvate sulfurtransferase (EC 2.8.1.2), encoded by sseA [ECO26_3568]. Rhea 21741, 21740; KEGG R03106; MetaNetX MNXR138585.
- ATP + GTP + H2O + Sulfate -> Adenosine 5'-phosphosulfate + GDP + Phosphate + Diphosphate in the cytosol. Sulfate adenyltransferase (EC 2.7.7.4), encoded by cysN [ECO26_3820] and cysD [ECO26_3821]. MetaNetX MNXR104241.
- Adenosine 5'-phosphosulfate + ATP -> ADP + H+ + 3'-Phosphoadenylyl sulfate in the cytosol. Adenylyl-sulfate kinase (EC 2.7.1.25), encoded by cysC [ECO26_3819]. Rhea 24155, 24152; KEGG R00509; MetaNetX MNXR95159.
- 3'-Phosphoadenylyl sulfate + Reduced thioredoxin -> 2 H+ + Adenosine 3',5'-bisphosphate + Sulfite + Oxidized thioredoxin in the cytosol. Phosphoadenylyl-sulfate reductase (thioredoxin) (EC 1.8.4.8), encoded by (cysH [ECO26_3833] and trxC [ECO26_3629]) or (cysH [ECO26_3833] and trxA [ECO26_4806]). KEGG R02021; MetaNetX MNXR102376.
- H2O + Adenosine 3',5'-bisphosphate -> AMP + Phosphate in the cytosol. 3',5'-bisphosphate nucleotidase (EC 3.1.3.7, 3.1.3.97), encoded by cysQ [ECO26_5384]. Rhea 10041, 10040; KEGG R00188; MetaNetX MNXR96321.
- 5 H+ + 3 NADPH + Sulfite -> 3 H2O + Hydrogen sulfide + 3 NADP+ in the cytosol. Sulfite reductase (NADPH2) (EC 1.8.1.2), encoded by cysI [ECO26_3834] and cysJ [ECO26_3835]. Rhea 13802, 13803; KEGG R00858; MetaNetX MNXR104650.
- Glutaredoxin (reduced) + 3'-Phosphoadenylyl sulfate -> Glutaredoxin (oxidized) + 2 H+ + Adenosine 3',5'-bisphosphate + Sulfite in the cytosol. Phosphoadenylyl-sulfate reductase (glutaredoxin) (EC 1.8.4.8), encoded by (cysH [ECO26_3833] and grxA [ECO26_0976]) or (cysH [ECO26_3833] and grxB [ECO26_1397]) or (cysH [ECO26_3833] and ydhD [ECO26_2383]) or (cysH [ECO26_3833] and grxC [ECO26_4987]). MetaNetX MNXR102377.
- Acetyl-CoA + L-Serine <-> O-Acetyl-L-serine + CoA in the cytosol. Serine O-acetyltransferase (EC 2.3.1.30), encoded by cysE [ECO26_4990]. Rhea 24560, 24563; KEGG R00586; MetaNetX MNXR104275.
- 2 Reduced glutathione + S-Sulfo-L-cysteine -> L-Cysteine + Oxidized glutathione + H+ + Sulfite in the cytosol. S-sulfo-L-cysteine sulfite lyase, no gene assigned. MetaNetX MNXR104299.